L-serine degradation

Organism: Escherichia coli K-12 MG1655
Source: EcoCyc 27.1

Reaction steps:
1. L-serine => 2-aminoprop-2-enoate + H2O (RXN-15125)
   part of the overall reaction L-serine => pyruvate + ammonium
   enzyme: serine deaminase, encoded by tdcG (b4471); cofactors: [4Fe-4S] iron-sulfur cluster; Km L-serine 4800 µM; kcat L-serine 544 /s; evidence: experimental, PMID 15498577
   enzyme: L-serine deaminase, encoded by sdaB (b2797); cofactors: [4Fe-4S] iron-sulfur cluster; evidence: experimental, PMID 2013569
   enzyme: L-serine deaminase, encoded by sdaA (b1814); cofactors: [4Fe-4S] iron-sulfur cluster; inhibited by D-serine, o-phenanthroline, Zn2+, ethanolamine, L-cysteine, Cu2+; Km L-serine 2670 µM; kcat L-serine 436 /s; evidence: experimental, PMID 15155761. Note: D-serine inhibits with a Ki of 1.41 mM, and L-cysteine inhibits with a Ki of 0.9 mM [PMID 15155761].
   enzyme: serine deaminase, encoded by tdcB (b3117); cofactors: pyridoxal 5'-phosphate; activated by AMP (allosteric); Km L-serine 5000 µM; evidence: experimental, PMID 4889010. Note: In the absence of the activator AMP, the reported Km for L-serine rises to 41 mM [PMID 4889010].  Using partially purified protein, a Km for L-serine of 4.0 mM has been reported [PMID 14285512].
2. 2-aminoprop-2-enoate => 2-iminopropanoate (RXN-15124; spontaneous)
   part of the overall reaction L-cystathionine + H2O => ammonium + pyruvate + L-homocysteine
   enzyme: cystathionine β-lyase, encoded by malY (b1622); cofactors: pyridoxal 5'-phosphate; Km L-cystine 1700 µM; evidence: experimental, PMID 7665481
   enzyme: cystathionine β-lyase, encoded by metC (b3008); cofactors: pyridoxal 5'-phosphate; inhibited by aminoethoxyvinylglycine (competitive), L-cysteine (competitive), trifluoroalanine (irreversible), trifluoroalanine; Km L-cystathionine 390 µM, O-acetyl-L-serine 2180 µM, L-cystathionine 230 µM, L-cystathionine 116 µM, L-cystathionine 40 µM, L-cystathionine 180 µM; kcat L-cystathionine 90 /s, O-acetyl-L-serine 0.28 /s, L-cystathionine 35 /s, L-cystathionine 54.5 /s, L-cystathionine 34.1 /s; evidence: experimental, PMID 3513164, 14171258, 5332398, 7049234, 3307782, 9376370, 19370061, 20014435, 21958132, 23969077, 27474741
3. 2-iminopropanoate + H2O => pyruvate + ammonium (EC 3.5.99.10; RXN-15127; spontaneous)
   enzyme: 2-iminobutanoate/2-iminopropanoate deaminase, encoded by ridA (b4243); evidence: computational, PMID 22094463

Genes (7): tdcG, sdaB, sdaA, tdcB, malY, metC, ridA

Identifier: SERDEG-PWY
Pathway class: Serine Degradation
Linked pathways: L-serine -> L-serine:H+ symporter -> L-serine:H+ symporter SdaC
Evidence: experimental
References: PMID 18853410, 4882014

Summary:
The L-serine degradation pathway consists of a single step conversion of L-serine to pyruvate and ammonia.

Serine is not a typical carbon source for the cell. Perhaps unsurprisingly, two of the three serine deaminases involved in this pathway are known to be expressed only in the absence of glucose.

Although only one of the three primary serine deaminases has been shown to be expressed solely under anaerobic conditions, all three enzymes rely on catalytically critical iron-sulfur clusters that are oxygen sensitive, suggesting that this pathway can only work in the absence of oxygen. This concept is bolstered by the fact that the bifunctional threonine/serine deaminase, TdcB, is also expressed only in the absence of oxygen.
